# CSF2
Organism: Homo sapiens
Protein name: Granulocyte-macrophage colony-stimulating factor

Receptors in cell-cell communication lists:
CSF2RA (Granulocyte-macrophage colony-stimulating factor receptor subunit alpha): listed by Baccin 2019 (via LIANA), CellCall (via LIANA), CellTalkDB, ConnectomeDB2025, Guide to Pharmacology (via LIANA), HPMR (via LIANA), Kirouac 2010 (via LIANA), LRdb, NicheNet v1, NicheNet v2, OmniPath ligrecextra, Pavlicev 2017, Qiao 2014, Ramilowski 2015, Raredon 2019, connectomeDB2020, iTALK; secreted ligand; literature supported; stimulation; CSF; PMID 2828352, 10572088, 1702217, 8910448, 9211889, 10753826, 11015446, 24030977, 19833085, 20805416, 22869907, 12811837, 9187659, 14610620, 23046136, 2645577, 11777960, 20406969, 18551128, 18692472, 2555171, 7957082, 12393492, 11306493, 24091328, 11867689, 26192618, 27396825, 27216177, 22323450, 21765015, 23331499
CSF2RB (Cytokine receptor common subunit beta): listed by Baccin 2019 (via LIANA), CellCall (via LIANA), CellTalkDB, ConnectomeDB2025, Guide to Pharmacology (via LIANA), HPMR (via LIANA), LRdb, NicheNet v1, NicheNet v2, OmniPath ligrecextra, Pavlicev 2017, Qiao 2014, Ramilowski 2015, Raredon 2019, connectomeDB2020, iTALK; secreted ligand; literature supported; stimulation; CSF; PMID 2828352, 8278375, 2645577, 10572088, 7957082, 10753826, 1702217, 18692472, 27396825
CSF3R (Granulocyte colony-stimulating factor receptor): listed by Baccin 2019 (via LIANA), CellCall (via LIANA), CellTalkDB, Cellinker (via LIANA), HPMR (via LIANA), LIANA consensus, LRdb, NicheNet v1, NicheNet v2, OmniPath ligrecextra, Qiao 2014, Ramilowski 2015, Raredon 2019, connectomeDB2020, iTALK; secreted ligand; literature supported; stimulation; CSF; PMID 11091218, 7691413, 16492764, 9187659, 11468284, 16720384, 23331499
IL3RA (Interleukin-3 receptor subunit alpha): listed by Baccin 2019 (via LIANA), CellCall (via LIANA), CellTalkDB, Cellinker (via LIANA), LIANA consensus, LRdb, NicheNet v1, NicheNet v2, OmniPath ligrecextra, Qiao 2014, Ramilowski 2015, connectomeDB2020, iTALK; secreted ligand; literature supported; predicted; PMID 7957082
CSF1R (Macrophage colony-stimulating factor 1 receptor): listed by Baccin 2019 (via LIANA), CellPhoneDB (via LIANA), CellTalkDB, Guide to Pharmacology (via LIANA), LIANA consensus, LRdb, NicheNet v1, NicheNet v2, OmniPath ligrecextra, Ramilowski 2015, Raredon 2019, iTALK; literature supported; CSF; PMID 26198319, 32196115, 32103204
SDC2 (Syndecan-2): listed by Baccin 2019 (via LIANA), CellTalkDB, Cellinker (via LIANA), ConnectomeDB2025, LIANA consensus, LRdb, NicheNet v1, NicheNet v2, OmniPath ligrecextra, Ramilowski 2015, connectomeDB2020, iTALK; secreted ligand; literature supported; predicted; PMID 10734053
CSF2RA+CSF2RB: listed by CellChatDB (via LIANA), CellChatDB v2, Cellinker (via LIANA), ICELLNET (via LIANA), ICELLNET v2, LIANA consensus, OmniPath ligrecextra; IL4 signalling; secreted signaling; KEGG: hsa04060; Cytokine: type 1; stimulation; PMID 18692472, 2645577, 2828352, 9211889, 10572088, 8278375, 8910448, 1702217, 9680354
ITGA9 (Integrin alpha-9): listed by CellTalkDB, LIANA consensus, LRdb, OmniPath ligrecextra, Ramilowski 2015, iTALK; putative; PMID 32196115
ITGB1 (Integrin beta-1): listed by CellTalkDB, LIANA consensus, LRdb, OmniPath ligrecextra, Ramilowski 2015, iTALK; putative; PMID 32196115
CSF2+CSF2RA+CSF2RB: listed by CellPhoneDB (via LIANA), OmniPath ligrecextra
CSF2RB+CSF2RA: listed by CellPhoneDB v5; Signaling by Colony-Stimulating factor; ligand-receptor
IL5RA (Interleukin-5 receptor subunit alpha): listed by NicheNet v1; predicted
PIK3CB (Phosphatidylinositol 4,5-bisphosphate 3-kinase catalytic subunit beta isoform): listed by NicheNet v1; predicted
PTPN6 (Tyrosine-protein phosphatase non-receptor type 6): listed by NicheNet v1; predicted